Protein: F3 (coagulation factor III, tissue factor)
Species: Homo sapiens
Database: PhosphoSitePlus regulatory sites
Protein type: Cell surface; Membrane protein, integral
UniProt: P13726

Modified sites with a known effect (4):
- S285 phosphorylation: RKAGVGQsWKENSPL | function: molecular association, regulation; ubiquitination; intracellular localization; protein conformation; phosphorylation | process: apoptosis, altered; cell motility, altered; cell growth, altered | protein binding: FLNA (induced) | note: promotes angiogenesis; accelerates the incorporation of F3 into microparticles and induces S290 phosphorylation | PMID 12920028; 15039423; 15630487; 18297283; 20076769; 21310953; 27599717; 29044292
- K287 ubiquitylation: AGVGQSWkENSPLNV | function: ubiquitination; phosphorylation | process: endocytosis, induced | PMID 27599717
- S290 phosphorylation: GQSWKENsPLNVS__ | function: molecular association, regulation; ubiquitination; intracellular localization; protein conformation; phosphorylation | process: cell motility, altered; cell growth, altered | protein binding: MAGI1 (disrupted); FLNA (induced) | note: promotes angiogenesis | PMID 15630487; 18297283; 20076769; 21310953; 27599717; 29044292; 38233821
- S295 phosphorylation: ENSPLNVs_______ | process: cell motility, altered | PMID 15630487
